MNXR195478: L amino acid ligase Gly Met

Reaction: Gly Met (MNXM1370110) + ADP (MNXM40333) + phosphate (MNXM9) = glycine (MNXM29) + ATP (MNXM3) + L-methionine (MNXM738804)
Not balanced or not checked.

The same reaction in each source database:
- BiGG LAAL19 (L amino acid ligase Gly Met): ADP C10H12N5O10P2 + H+ + Phosphate + Gly Met C7H14N2O3S = ATP C10H12N5O13P3 + Glycine + L-Methionine
